YPT7 (SGD:S000004460)
GO-CAM causal activity model. Organism: Saccharomyces cerevisiae S288C.

Annotated activities:
- YPT7 has GTPase activity [direct assay: PMID 11210571]
- YPT7 acts in macroautophagy [mutant phenotype: PMID 19793921]
- YPT7 acts in vacuole inheritance [direct assay: PMID 7489715]
- YPT7 acts in retrograde transport, endosome to Golgi [physical interaction: PMID 22593205]
- YPT7 acts in protein localization to vacuole [mutant phenotype: PMID 22593205]
- YPT7 acts in cytoplasm to vacuole targeting by the Cvt pathway [mutant phenotype: PMID 19793921]
- YPT7 acts in regulation of protein-containing complex assembly [direct assay: PMID 32160129]
- YPT7 acts in piecemeal microautophagy of the nucleus [mutant phenotype: PMID 18701704]
- YPT7 acts in endocytosis [mutant phenotype: PMID 1473149]
- YPT7 acts in regulation of vacuole fusion, non-autophagic [mutant phenotype: PMID 7489715]
- YPT7 acts in vesicle-mediated transport [direct assay: PMID 9015302]
- YPT7 has protein binding; input VAM6 [physical interaction: PMID 11062257]
- YPT7 has protein binding; input VPS41 [physical interaction: PMID 18809726]
- YPT7 has protein-containing complex binding; input retromer, cargo-selective complex [direct assay: PMID 22593205]
Other statements:
- YPT7 (located in fungal-type vacuole membrane) [high throughput direct assay: PMID 26928762]
- YPT7 (located in fungal-type vacuole) [direct assay: PMID 11853670]
- YPT7 (located in mitochondrial outer membrane) [high throughput direct assay: PMID 16407407]
- YPT7 (located in mitochondrion) [high throughput direct assay: PMID 24769239]
- YPT7 (located in multivesicular body) [direct assay: PMID 38536036]
- YPT7 (located in vacuole-mitochondrion membrane contact site) [direct assay: PMID 25026035]